IRC25 (SGD:S000004011)
GO-CAM causal activity model. Organism: Saccharomyces cerevisiae S288C.

Annotated activities:
- IRC25 acts in chaperone-mediated protein complex assembly [physical interaction: PMID 18278055]
- IRC25 acts in proteasome assembly [mutant phenotype: PMID 18278055]
- IRC25 acts in chaperone-mediated protein complex assembly (output proteasome core complex) [mutant phenotype: PMID 17707236]
- IRC25 has no recorded molecular function [no data found: GO_REF:0000015]
- IRC25 acts in nuclear-transcribed mRNA catabolic process, non-stop decay [mutant phenotype: PMID 17660569]
Other statements:
- IRC25 (located in cytoplasm) [direct assay: PMID 17707236]
- IRC25 (located in nucleus) [direct assay: PMID 17707236]